EC 2.7.2.19: [amino-group carrier protein]-L-glutamate 6-kinase

Class: Transferases (EC 2.-.-.-) > Transferring phosphorus-containing groups (EC 2.7.-.-) > Phosphotransferases with a carboxy group as acceptor (EC 2.7.2.-)
Reaction catalysed:
- [amino-group carrier protein]-C-terminal-gamma-(L-glutamyl)-L-glutamate + ATP = [amino-group carrier protein]-C-terminal-gamma-(5-phospho-L-glutamyl)-L-glutamate + ADP
Rhea reactions: [amino-group carrier protein]-C-terminal-gamma-(L-glutamyl)-L-glutamate + ATP = [amino-group carrier protein]-C-terminal-gamma-(5-phospho-L-glutamyl)-L-glutamate + ADP (RHEA:52632)
Comments:
- The enzyme participates in an L-arginine biosynthetic pathway in certain species of archaea.
- In some organisms the enzyme also catalyzes the activity of EC 2.7.2.17.
Pathways recorded on its proteins:
- Amino-acid biosynthesis; L-lysine biosynthesis via AAA pathway; L-lysine from L-alpha-aminoadipate (Thermus route) (23)
- Amino-acid biosynthesis; L-arginine biosynthesis (23)

Swiss-Prot proteins (23 in 23 organisms):
- Aeropyrum pernix (strain ATCC 700893 / DSM 11879 / JCM 9820 / NBRC 100138 / K1): lysZ (Q9YBY9)
- Caldivirga maquilingensis (strain ATCC 700844 / DSM 13496 / JCM 10307 / IC-167): lysZ (A8M8Q8)
- Cenarchaeum symbiosum (strain A): lysZ (A0RWW1)
- Ignicoccus hospitalis (strain KIN4/I / DSM 18386 / JCM 14125): lysZ (A8AA51)
- Metallosphaera sedula (strain ATCC 51363 / DSM 5348 / JCM 9185 / NBRC 15509 / TH2): lysZ (A4YD40)
- Nitrosopumilus maritimus (strain SCM1): lysZ (A9A1K7)
- Pyrobaculum aerophilum (strain ATCC 51768 / DSM 7523 / JCM 9630 / CIP 104966 / NBRC 100827 / IM2): lysZ (Q8ZU99)
- Pyrobaculum arsenaticum (strain DSM 13514 / JCM 11321 / PZ6): lysZ (A4WJI0)
- Pyrobaculum calidifontis (strain DSM 21063 / JCM 11548 / VA1): lysZ (A3MT40)
- Pyrobaculum islandicum (strain DSM 4184 / JCM 9189 / GEO3): lysZ (A1RR74)
- Pyrobaculum neutrophilum (strain DSM 2338 / JCM 9278 / NBRC 100436 / V24Sta) (Thermoproteus neutrophilus): lysZ (B1YB53)
- Pyrococcus abyssi (strain GE5 / Orsay): lysZ (Q9V1I5)
- Pyrococcus furiosus (strain ATCC 43587 / DSM 3638 / JCM 8422 / Vc1): lysZ (Q8U0B5)
- Pyrococcus horikoshii (strain ATCC 700860 / DSM 12428 / JCM 9974 / NBRC 100139 / OT-3): lysZ (O59398)
- Saccharolobus islandicus (strain L.S.2.15 / Lassen #1) (Sulfolobus islandicus): lysZ (C3MJ49)
- Saccharolobus islandicus (strain M.14.25 / Kamchatka #1) (Sulfolobus islandicus): lysZ (C3MYU1)
- Saccharolobus islandicus (strain M.16.27) (Sulfolobus islandicus): lysZ (C3MZY8)
- Saccharolobus islandicus (strain M.16.4 / Kamchatka #3) (Sulfolobus islandicus): lysZ (C4KJ29)
- Saccharolobus islandicus (strain Y.G.57.14 / Yellowstone #1) (Sulfolobus islandicus): lysZ (C3N871)
- Saccharolobus islandicus (strain Y.N.15.51 / Yellowstone #2) (Sulfolobus islandicus): lysZ (C3NF41)
- Saccharolobus solfataricus (strain ATCC 35092 / DSM 1617 / JCM 11322 / P2) (Sulfolobus solfataricus): lysZ (Q980X0)
- Sulfolobus acidocaldarius (strain ATCC 33909 / DSM 639 / JCM 8929 / NBRC 15157 / NCIMB 11770): lysZ (Q4JAQ2)
- Sulfurisphaera tokodaii (strain DSM 16993 / JCM 10545 / NBRC 100140 / 7) (Sulfolobus tokodaii): lysZ (Q976J6)
